Organism: Homo sapiens
Source: PanglaoDB, germ layer

Members (55):
- ACKR2, ADAM19, ASCL2, BCL11A, CD4, CDH1, CDX2, CGB8, CLDN6, CLDN7, CRIPTO, CRMP1, CXCL12, CYP24A1, DLX3, DPYSL5, ELF5, EPCAM, ERAS, ERVFRD-1, ETV2, FOXO4, GCM1, HAND1, HLA-G, HOPX, IGF2, INA, INHBA, ISG20, KRT7, LEF1, LIF, MFAP2, MLANA, NANOG, O35622, PARP1, PERP, PHLDA2, POU5F1, PTHLH, S100P, SERPINE1, SIGLEC6, SIRT1, SLC35D3, SOX11, STAR, TAL1
- TBXT, TFAP2C, TFEB, TNFRSF9, TTPA

Category: Zygote